EC 3.4.22.27: cathepsin S (BRENDA) (part 13 of 19)
Reaction: similar to cathepsin L, but with much less activity on Z-Phe-Arg-/-NHMec, and additional information activity on the Z-Val-Val-Arg-/- compound

IC50 (continued):
- 0.00013 mM for methyl 1-[3-[4-(6-chloro-3-oxo-2,3-dihydro-4H-1,4-benzoxazin-4-yl)piperidin-1-yl]propyl]-3-[4-(trifluoromethyl)phenyl]-1,4,6,7-tetrahydro-5H-pyrazolo[4,3-c]pyridine-5-sulfinate; Homo sapiens [Grice 2006]
- 0.00013 mM for methyl 3-(4-bromophenyl)-1-[3-[4-(6-chloro-3-oxo-2,3-dihydro-4H-1,4-benzoxazin-4-yl)piperidin-1-yl]propyl]-1,4,6,7-tetrahydro-5H-pyrazolo[4,3-c]pyridine-5-sulfinate; Homo sapiens [Grice 2006]
- 0.00013 mM for morpholine-4-carboxylic acid [1S-(1S-cyano-2-phenylethylcarbamoyl)-3-methylbutyl]amide (IC50: 130 nM); Homo sapiens [Ward 2002]
- 0.00013 mM for N-[2-([5-[1-[2-hydroxy-3-[4-(2-oxopyrrolidin-1-yl)piperidin-1-yl]propyl]-5-(methylsulfonyl)-4,5,6,7-tetrahydro-1H-pyrazolo[4,3-c]pyridin-3-yl]-2-(trifluoromethyl)phenyl]sulfanyl)ethyl]-2-phenylacetamide; Homo sapiens [Lee-Dutra 2010, Wiener 2010b]
- 0.000133 mM for methyl 3-(4-bromophenyl)-1-[2-hydroxy-3-[4-(2-oxo-2H-3,1-benzoxazin-1(4H)-yl)piperidin-1-yl]propyl]-1,4,6,7-tetrahydro-5H-pyrazolo[4,3-c]pyridine-5-sulfinate; Homo sapiens [Grice 2006]
- 0.000135 mM for (2R)-N-(1-cyanocyclopropyl)-2-(cyclohexylmethyl)-4-morpholin-4-yl-4-oxobutanamide; Homo sapiens [Bekkali 2007]
- 0.00014 mM for (3-[4-chloro-3-[(4-chlorophenyl)ethynyl]phenyl]-1-[3-(morpholin-4-yl)propyl]-1,4,6,7-tetrahydro-5H-pyrazolo[4,3-c]pyridin-5-yl)(pyridin-2-yl)methanone; Homo sapiens [Ameriks 2009a]
- 0.00014 mM for 1-(1-[3-[3-(4-bromophenyl)-5-(methylsulfonyl)-4,5,6,7-tetrahydro-1H-pyrazolo[4,3-c]pyridin-1-yl]propyl]piperidin-4-yl)-3-methyl-1,3-dihydro-2H-benzimidazol-2-one (IC50: 140 nM); Homo sapiens [Gustin 2005]
- 0.00014 mM for 1-(1-[3-[5-acetyl-3-(4-bromophenyl)-4,5,6,7-tetrahydro-1H-pyrazolo[4,3-c]pyridin-1-yl]-2-hydroxypropyl]piperidin-4-yl)-5-methoxy-1,3-dihydro-2H-benzimidazol-2-one (IC50: 140 nM); Homo sapiens [Gustin 2005]
- 0.00014 mM for 1-(1-[3-[5-acetyl-3-(4-chloro-3-methylphenyl)-4,5,6,7-tetrahydro-1H-pyrazolo[4,3-c]pyridin-1-yl]-2-hydroxypropyl]piperidin-4-yl)-3-butyl-1,3-dihydro-2H-benzimidazol-2-one (IC50: 140 nM); Homo sapiens [Gustin 2005]
- 0.00014 mM for 1-[3-[4-chloro-3-[(4-chlorophenyl)ethynyl]phenyl]-5-(methylsulfonyl)-4,5,6,7-tetrahydro-1H-pyrazolo[4,3-c]pyridin-1-yl]-3-(morpholin-4-yl)propan-2-ol; Homo sapiens [Ameriks 2009b]
- 0.00014 mM for 7-(2-cyclohexylethyl)-6-(cyclohexylmethyl)-7H-pyrrolo[2,3-d]pyrimidine-2-carbonitrile; Homo sapiens [Wiener 2010c]
- 0.00014 mM for 7-(2-cyclohexylethyl)-6-(cyclohexylmethyl)-7H-pyrrolo[2,3-d]pyrimidine-2-carbonitrile (inhibition profiles are determined by a fluorometric assay with recombinant CAT S employing Z-Leu-Leu-Arg-7-amido-4-methylcoumarin as synthetic substrate); Homo sapiens [Irie 2008a]
- 0.00014 mM for N-(4-chlorobenzyl)-1-[4-[(2-chloro-5-[5-(methylsulfonyl)-1-[3-(morpholin-4-yl)propyl]-4,5,6,7-tetrahydro-1H-pyrazolo[4,3-c]pyridin-3-yl]phenyl)ethynyl]phenyl]methanamine; Homo sapiens [Ameriks 2009b]
- 0.000141 mM for (2R)-N-[(3R)-3-cyanopyrrolidin-3-yl]-2-(cyclohexylmethyl)-4-(morpholin-4-yl)-4-oxobutanamide; Homo sapiens [Wiener 2010c]
- 0.000141 mM for (2R)-N-[(3R)-3-cyanopyrrolidin-3-yl]-2-(cyclohexylmethyl)-4-morpholin-4-yl-4-oxobutanamide; Homo sapiens [Bekkali 2007]
- 0.000142 mM for morpholine-4-carboxylic acid [1S-(1S-cyanomethylcarbamoyl)-3-methylbutyl]amide (IC50: 142 nM); Homo sapiens [Ward 2002]
- 0.000145 mM for 6-[4-(2-hydroxyethoxy)-3-(trifluoromethyl)phenyl]-1H-imidazo[4,5-c]pyridine-4-carbonitrile (pH and temperature not specified in the publication); Homo sapiens [Cai 2010a]
- 0.000145 mM for methyl 1-[3-[4-(5-methyl-3-oxo-2,3-dihydro-4H-1,4-benzoxazin-4-yl)piperidin-1-yl]propyl]-3-[4-(trifluoromethyl)phenyl]-1,4,6,7-tetrahydro-5H-pyrazolo[4,3-c]pyridine-5-sulfinate; Homo sapiens [Grice 2006]
- 0.000148 mM for 4-(3-chlorophenyl)-6-propylpyrimidine-2-carbonitrile (pH and temperature not specified in the publication); Homo sapiens [Cai 2010b]
- 0.000149 mM for 1-[3-[3-[[2-(4-fluoropiperidin-1-yl)ethyl]sulfanyl]-4-(trifluoromethyl)phenyl]-5-(methylsulfonyl)-4,5,6,7-tetrahydro-1H-pyrazolo[4,3-c]pyridin-1-yl]-3-(piperidin-1-yl)propan-2-ol; Homo sapiens [Wiener 2010a]
- 0.00015 mM for 1,4-anhydro-3,5,6-trideoxy-3-[[(2S)-2-[[(4-[[(3-fluorophenyl)sulfonyl]amino]phenyl)carbonyl]amino]-3-(1-methylcyclopentyl)propanoyl]amino]-L-glycero-hex-2-ulose (effect of R1 substituent on the Ii p10 cell assay at 37°C); Homo sapiens [Ayesa 2009]
- 0.00015 mM for 2-[[5-(5-acetyl-1-[2-hydroxy-3-[4-(2-hydroxypropan-2-yl)piperidin-1-yl]propyl]-4,5,6,7-tetrahydro-1H-pyrazolo[4,3-c]pyridin-3-yl)-2-(trifluoromethyl)phenyl]sulfanyl]-1-(pyrrolidin-1-yl)ethanone; Homo sapiens [Wiener 2010b]
- 0.00015 mM for 5-chloro-3-(1-[3-[3-(3,4-dichlorophenyl)-5-(methylsulfonyl)-4,5,6,7-tetrahydro-1H-pyrazolo[4,3-c]pyridin-1-yl]propyl]piperidin-4-yl)-1-methyl-1,3-dihydro-2H-benzimidazol-2-one (IC50: 150 nM); Homo sapiens [Gustin 2005]
- 0.00015 mM for 6-(4-chlorobenzyl)-7-(3-cyclohexylpropyl)-7H-pyrrolo[2,3-d]pyrimidine-2-carbonitrile; Homo sapiens [Wiener 2010c]
- 0.00015 mM for 6-(4-chlorobenzyl)-7-(3-cyclohexylpropyl)-7H-pyrrolo[2,3-d]pyrimidine-2-carbonitrile (inhibition profiles are determined by a fluorometric assay with recombinant CAT S employing Z-Leu-Leu-Arg-7-amido-4-methylcoumarin as synthetic substrate); Homo sapiens [Irie 2008a]
- 0.00015 mM for tert-butyl 4-[3-[3-[4-chloro-3-[(4-chlorophenyl)ethynyl]phenyl]-5-(methylsulfonyl)-4,5,6,7-tetrahydro-1H-pyrazolo[4,3-c]pyridin-1-yl]-2-hydroxypropyl]piperazine-1-carboxylate; Homo sapiens [Ameriks 2009b]
- 0.000151 mM for N2-(6-chloro-1,3-benzoxazol-2-yl)-3-cyclohexyl-N-[(1S)-2-(5-fluoro-2,3-dihydro-1H-indol-1-yl)-1-methylethyl]-L-alaninamide (IC50: 151 nM); Homo sapiens [Tully 2006a]
- 0.000155 mM for (2R)-N-[(3R)-3-cyano-1-methylpyrrolidin-3-yl]-2-(cyclohexylmethyl)-4-morpholin-4-yl-4-oxobutanamide; Homo sapiens [Bekkali 2007]
- 0.000155 mM for 4-(3-cyclopentylphenyl)-6-propylpyrimidine-2-carbonitrile (pH and temperature not specified in the publication); Homo sapiens [Cai 2010b]
- 0.000155 mM for 6-[4-(3-hydroxypropoxy)-3-(trifluoromethyl)phenyl]pyridine-2-carbonitrile (pH and temperature not specified in the publication); Homo sapiens [Cai 2010c]
- 0.000156 mM for (4R)-N-[1-(1,3-benzoxazol-2-yl)-1-oxobutan-2-yl]-4-(phenylsulfonyl)-L-prolinamide (pH and temperature not specified in the publication); Homo sapiens [Kim. M.; Jeon. J.; Song. J.; Suh. K.H.; Kim. Y.H.; Min. K.H.; Lee. K.O. 2013]
- 0.00016 mM for 1-[1-(3-[3-[3-[[2-(4-tert-butylpiperidin-1-yl)ethyl]sulfanyl]-4-(trifluoromethyl)phenyl]-5-(methylsulfonyl)-4,5,6,7-tetrahydro-1H-pyrazolo[4,3-c]pyridin-1-yl]propyl)piperidin-4-yl]pyrrolidin-2-one; Homo sapiens [Lee-Dutra 2010]
- 0.00016 mM for N-[4-[(2-chloro-5-[5-(methylsulfonyl)-1-[3-(morpholin-4-yl)propyl]-4,5,6,7-tetrahydro-1H-pyrazolo[4,3-c]pyridin-3-yl]phenyl)ethynyl]benzyl]benzenesulfonamide; Homo sapiens [Ameriks 2009b]
- 0.000163 mM for methyl 1-[2-hydroxy-3-[4-(2-oxo-2,3-dihydro-4,1-benzoxazepin-1(5H)-yl)piperidin-1-yl]propyl]-3-[4-(trifluoromethyl)phenyl]-1,4,6,7-tetrahydro-5H-pyrazolo[4,3-c]pyridine-5-sulfinate; Homo sapiens [Grice 2006]
- 0.00017 mM for 1-[1-(3-[5-(methylsulfonyl)-3-[3-[[2-(piperidin-1-yl)ethyl]sulfanyl]-4-(trifluoromethyl)phenyl]-4,5,6,7-tetrahydro-1H-pyrazolo[4,3-c]pyridin-1-yl]propyl)piperidin-4-yl]pyrrolidin-2-one; Homo sapiens [Lee-Dutra 2010, Wiener 2010b]
- 0.000171 mM for (2R)-N-[(1S)-1-cyano-3-phenylpropyl]-2-(cyclohexylmethyl)-4-morpholin-4-yl-4-oxobutanamide; Homo sapiens [Bekkali 2007]
- 0.000173 mM for N2-(5-chloro-1,3-benzoxazol-2-yl)-3-cyclohexyl-N-[2-[(4-fluorophenyl)amino]ethyl]-L-alaninamide (IC50: 173 nM); Homo sapiens [Tully 2006a]
- 0.000174 mM for 4-(3-bromophenyl)-6-propylpyrimidine-2-carbonitrile (pH and temperature not specified in the publication); Homo sapiens [Cai 2010b]
- 0.000178 mM for L-873724; Homo sapiens [Gauthier 2007]
- 0.00018 mM for 1-[1-[(2R)-3-[5-acetyl-3-[4-(trifluoromethyl)phenyl]-4,5,6,7-tetrahydro-1H-pyrazolo[4,3-c]pyridin-1-yl]-2-hydroxypropyl]piperidin-4-yl]-6-chloro-1,3-dihydro-2H-benzimidazol-2-one (IC50: 180 nM); Homo sapiens [Gustin 2005]
- 0.00018 mM for 2-[[5-[5-acetyl-1-[2-hydroxy-3-(4-methylpiperidin-1-yl)propyl]-4,5,6,7-tetrahydro-1H-pyrazolo[4,3-c]pyridin-3-yl]-2-(trifluoromethyl)phenyl]sulfanyl]-1-(pyrrolidin-1-yl)ethanone; Homo sapiens [Wiener 2010b]
- 0.00019 mM for 1-(1-[(2S)-3-[5-acetyl-3-(4-chloro-3-methylphenyl)-4,5,6,7-tetrahydro-1H-pyrazolo[4,3-c]pyridin-1-yl]-2-hydroxypropyl]piperidin-4-yl)-6-chloro-1,3-dihydro-2H-benzimidazol-2-one (IC50: 190 nM); Homo sapiens [Gustin 2005]
- 0.00019 mM for 2-[[5-(1-[2-hydroxy-3-[4-(2-methoxyphenyl)piperidin-1-yl]propyl]-4,5,6,7-tetrahydro-1H-pyrazolo[4,3-c]pyridin-3-yl)-2-(trifluoromethyl)phenyl]sulfanyl]-1-(morpholin-4-yl)ethanone; Homo sapiens [Wiener 2010b]
- 0.00019 mM for 6-(4-chlorobenzyl)-7-[2-(3-chlorophenyl)ethyl]-7H-pyrrolo[2,3-d]pyrimidine-2-carbonitrile (inhibition profiles are determined by a fluorometric assay with recombinant CAT S employing Z-Leu-Leu-Arg-7-amido-4-methylcoumarin as synthetic substrate); Homo sapiens [Irie 2008a]
- 0.00019 mM for N-[4-[(2-chloro-5-[5-(methylsulfonyl)-1-[3-(morpholin-4-yl)propyl]-4,5,6,7-tetrahydro-1H-pyrazolo[4,3-c]pyridin-3-yl]phenyl)ethynyl]benzyl]-1-phenylethanamine; Homo sapiens [Ameriks 2009b]
- 0.000191 mM for 4-(3-tert-butylphenyl)-6-propylpyrimidine-2-carbonitrile (pH and temperature not specified in the publication); Homo sapiens [Cai 2010b]
- 0.000195 mM for 4-[3-(propan-2-yl)phenyl]-6-propylpyrimidine-2-carbonitrile (pH and temperature not specified in the publication); Homo sapiens [Cai 2010b]
- 0.000197 mM for 3-cyclohexyl-N2-(5-fluoro-1,3-benzoxazol-2-yl)-N-[2-[(4-fluorophenyl)amino]ethyl]-L-alaninamide (IC50: 197 nM); Homo sapiens [Tully 2006a]
- 0.0002 mM for 1-(1-[3-[3-[3-[(2-hydroxyethyl)sulfanyl]-4-(trifluoromethyl)phenyl]-5-(methylsulfonyl)-4,5,6,7-tetrahydro-1H-pyrazolo[4,3-c]pyridin-1-yl]propyl]piperidin-4-yl)pyrrolidin-2-one; Homo sapiens [Lee-Dutra 2010]
- 0.0002 mM for 1-[1-(3-[5-(methylsulfonyl)-3-[3-[[2-(4-phenylpiperidin-1-yl)ethyl]sulfanyl]-4-(trifluoromethyl)phenyl]-4,5,6,7-tetrahydro-1H-pyrazolo[4,3-c]pyridin-1-yl]propyl)piperidin-4-yl]pyrrolidin-2-one; Homo sapiens [Lee-Dutra 2010]
- 0.0002 mM for 1-[1-[(2S)-3-[5-acetyl-3-[4-(trifluoromethyl)phenyl]-4,5,6,7-tetrahydro-1H-pyrazolo[4,3-c]pyridin-1-yl]-2-hydroxypropyl]piperidin-4-yl]-6-chloro-1,3-dihydro-2H-benzimidazol-2-one (IC50: 200 nM); Homo sapiens [Gustin 2005]
- 0.0002 mM for 3-[4-chloro-3-[(4-chlorophenyl)ethynyl]phenyl]-5-(methylsulfonyl)-1-[3-(morpholin-4-yl)propyl]-4,5,6,7-tetrahydro-1H-pyrazolo[4,3-c]pyridine; Homo sapiens [Ameriks 2009a]
- 0.0002 mM for 4-(3-cyclopropylphenyl)-6-propylpyrimidine-2-carbonitrile (pH and temperature not specified in the publication); Homo sapiens [Cai 2010b]
- 0.0002 mM for 6-[4-(3-oxopropyl)-3-(trifluoromethyl)phenyl]-1H-imidazo[4,5-c]pyridine-4-carbonitrile (pH and temperature not specified in the publication); Homo sapiens [Cai 2010a]
- 0.000204 mM for 1-[5-(methylsulfonyl)-3-[3-[[2-(piperidin-1-yl)ethyl]sulfanyl]-4-(trifluoromethyl)phenyl]-4,5,6,7-tetrahydro-1H-pyrazolo[4,3-c]pyridin-1-yl]-3-(piperidin-1-yl)propan-2-ol; Homo sapiens [Wiener 2010a]
- 0.000205 mM for [3-[3-[[2-(4-fluoropiperidin-1-yl)ethyl]sulfanyl]-4-(trifluoromethyl)phenyl]-1-[(2S)-2-hydroxy-3-(piperidin-1-yl)propyl]-1,4,6,7-tetrahydro-5H-pyrazolo[4,3-c]pyridin-5-yl](1H-1,2,4-triazol-3-yl)methanone; Homo sapiens [Wiener 2010a]
- 0.000207 mM for (2R)-N-[(3R)-1-benzyl-3-cyanopiperidin-4-yl]-2-(cyclohexylmethyl)-4-morpholin-4-yl-4-oxobutanamide; Homo sapiens [Bekkali 2007]
- 0.000209 mM for 6-[4-[2-(dimethylamino)ethoxy]-3-(trifluoromethyl)phenyl]-1-methyl-1H-imidazo[4,5-c]pyridine-4-carbonitrile (pH and temperature not specified in the publication); Homo sapiens [Cai 2010a]
- 0.00021 mM for 1-(1-[3-[5-acetyl-3-(4-bromophenyl)-4,5,6,7-tetrahydro-1H-pyrazolo[4,3-c]pyridin-1-yl]-2-hydroxypropyl]piperidin-4-yl)-7-methyl-1,3-dihydro-2H-benzimidazol-2-one (IC50: 210 nM); Homo sapiens [Gustin 2005]
- 0.00021 mM for 1-[1-(3-[3-[3-[[2-(4-methylpiperidin-1-yl)-2-oxoethyl]sulfanyl]-4-(trifluoromethyl)phenyl]-5-(methylsulfonyl)-4,5,6,7-tetrahydro-1H-pyrazolo[4,3-c]pyridin-1-yl]propyl)piperidin-4-yl]pyrrolidin-2-one; Homo sapiens [Wiener 2010b]
- 0.000213 mM for N-[(1S)-1-(cyclohexylmethyl)-2-oxo-2-[(2-[[4-(trifluoromethoxy)phenyl]amino]ethyl)amino]ethyl]tetrahydrofuran-3-carboxamide; Rattus norvegicus [Tully 2006c]
- 0.000213 mM for N-[(1S)-1-(cyclohexylmethyl)-2-oxo-2-[(2-[[4-(trifluoromethoxy)phenyl]amino]ethyl)amino]ethyl]tetrahydrofuran-3-carboxamide (IC50: 213 nM); Homo sapiens [Tully 2006a]
- 0.000218 mM for 1-[5-(methylsulfonyl)-3-[3-[[2-(piperidin-1-yl)ethyl]sulfanyl]-4-(trifluoromethyl)phenyl]-4,5,6,7-tetrahydro-1H-pyrazolo[4,3-c]pyridin-1-yl]-3-[4-(pyrrolidin-1-yl)piperidin-1-yl]propan-2-ol; Homo sapiens [Wiener 2010a]
- 0.00022 mM for 1-(1-[3-[5-(methylsulfonyl)-3-[3-[(2-phenoxyethyl)sulfanyl]-4-(trifluoromethyl)phenyl]-4,5,6,7-tetrahydro-1H-pyrazolo[4,3-c]pyridin-1-yl]propyl]piperidin-4-yl)pyrrolidin-2-one; Homo sapiens [Lee-Dutra 2010]
- 0.00022 mM for 1-(3-[4-chloro-3-[(4-chlorophenyl)ethynyl]phenyl]-1-[3-(morpholin-4-yl)propyl]-1,4,6,7-tetrahydro-5H-pyrazolo[4,3-c]pyridin-5-yl)-2-hydroxyethanone; Homo sapiens [Ameriks 2009a]
- 0.00022 mM for 4-methyl-N2-(morpholin-4-ylcarbonyl)-N-(2-[[4-(trifluoromethoxy)phenyl]amino]ethyl)-L-leucinamide; Rattus norvegicus [Tully 2006c]
- 0.000222 mM for N2-1,3-benzoxazol-2-yl-3-cyclohexyl-N-[2-(5-fluoro-2,3-dihydro-1H-indol-1-yl)ethyl]-L-alaninamide (IC50: 222 nM); Homo sapiens [Tully 2006a]
- 0.000224 mM for 4-[3-(2-methylpropyl)phenyl]-6-propylpyrimidine-2-carbonitrile (pH and temperature not specified in the publication); Homo sapiens [Cai 2010b]
- 0.00023 mM for 1-(1-[3-[5-acetyl-3-(4-iodophenyl)-4,5,6,7-tetrahydro-1H-pyrazolo[4,3-c]pyridin-1-yl]-2-hydroxypropyl]piperidin-4-yl)-6-fluoro-1,3-dihydro-2H-benzimidazol-2-one (IC50: 230 nM); Homo sapiens [Gustin 2005]
- 0.00023 mM for 1-[4-[(2-chloro-5-[5-(methylsulfonyl)-1-[3-(morpholin-4-yl)propyl]-4,5,6,7-tetrahydro-1H-pyrazolo[4,3-c]pyridin-3-yl]phenyl)ethynyl]phenyl]-N-(4-methoxybenzyl)methanamine; Homo sapiens [Ameriks 2009b]
- 0.000235 mM for 1-[3-[3-[[2-(4-fluoropiperidin-1-yl)ethyl]sulfanyl]-4-(trifluoromethyl)phenyl]-1-[(2S)-2-hydroxy-3-(piperidin-1-yl)propyl]-1,4,6,7-tetrahydro-5H-pyrazolo[4,3-c]pyridin-5-yl]-2-hydroxyethanone; Homo sapiens [Wiener 2010a]
- 0.000235 mM for 3-[3-[[2-(4-fluoropiperidin-1-yl)ethyl]sulfanyl]-4-(trifluoromethyl)phenyl]-1-[(2S)-2-hydroxy-3-(piperidin-1-yl)propyl]-1,4,6,7-tetrahydro-5H-pyrazolo[4,3-c]pyridine-5-carboxamide; Homo sapiens [Wiener 2010a]
- 0.000245 mM for (2S)-1-[3-[3-[[2-(4-fluoropiperidin-1-yl)ethyl]sulfanyl]-4-(trifluoromethyl)phenyl]-1-[(2S)-2-hydroxy-3-(piperidin-1-yl)propyl]-1,4,6,7-tetrahydro-5H-pyrazolo[4,3-c]pyridin-5-yl]-2-hydroxypropan-1-one; Homo sapiens [Wiener 2010a]
- 0.00025 mM for 2-[[5-(5-ethyl-1-[2-hydroxy-3-[4-(pyridin-2-yl)piperidin-1-yl]propyl]-4,5,6,7-tetrahydro-1H-pyrazolo[4,3-c]pyridin-3-yl)-2-(trifluoromethyl)phenyl]sulfanyl]-1-(pyrrolidin-1-yl)ethanone; Homo sapiens [Wiener 2010b]
- 0.000251 mM for (2R)-N-[(3R)-3-cyano-1-methylpiperidin-4-yl]-2-(cyclohexylmethyl)-4-morpholin-4-yl-4-oxobutanamide; Homo sapiens [Bekkali 2007]
- 0.000254 mM for L-873724; Mus musculus [Gauthier 2007]
- 0.000265 mM for methyl 4'-[(1S)-1-([(1S)-1-[(1-cyanocyclopropyl)carbamoyl]pentyl]amino)-2,2,2-trifluoroethyl]biphenyl-4-sulfinate; Homo sapiens [Gauthier 2007]
- 0.000265 mM for N-(1-cyanocyclopropyl)-N2-[(1S)-2,2,2-trifluoro-1-[4'-(methylsulfonyl)biphenyl-4-yl]ethyl]-L-leucinamide; Homo sapiens [Wiener 2010c]
- 0.00027 mM for 1-[1-(3-[5-(methylsulfonyl)-3-[3-[[2-(morpholin-4-yl)ethyl]sulfanyl]-4-(trifluoromethyl)phenyl]-4,5,6,7-tetrahydro-1H-pyrazolo[4,3-c]pyridin-1-yl]propyl)piperidin-4-yl]pyrrolidin-2-one; Homo sapiens [Lee-Dutra 2010]
- 0.00028 mM for 2-(3-[4-chloro-3-[(4-chlorophenyl)ethynyl]phenyl]-1-[3-(morpholin-4-yl)propyl]-1,4,6,7-tetrahydro-5H-pyrazolo[4,3-c]pyridin-5-yl)-2-oxoethyl acetate; Homo sapiens [Ameriks 2009a]
- 0.00028 mM for 3-(4-chloro-3-[[4-(trifluoromethyl)phenyl]ethynyl]phenyl)-5-(methylsulfonyl)-1-[3-(morpholin-4-yl)propyl]-4,5,6,7-tetrahydro-1H-pyrazolo[4,3-c]pyridine; Homo sapiens [Ameriks 2009a]
- 0.00028 mM for 3-[4-chloro-3-[(4-methylphenyl)ethynyl]phenyl]-5-(methylsulfonyl)-1-[3-(morpholin-4-yl)propyl]-4,5,6,7-tetrahydro-1H-pyrazolo[4,3-c]pyridine; Homo sapiens [Ameriks 2009a]
- 0.000285 mM for N-[(1S)-2-([2-[(4-methoxyphenyl)amino]ethyl]amino)-2-oxo-1-phenylethyl]-3-methylbenzamide (IC50: 285 nM); Homo sapiens [Liu 2005]
- 0.00029 mM for 1-(4-cyclopropylpiperazin-1-yl)-3-[5-(methylsulfonyl)-3-[3-[[2-(piperidin-1-yl)ethyl]sulfanyl]-4-(trifluoromethyl)phenyl]-4,5,6,7-tetrahydro-1H-pyrazolo[4,3-c]pyridin-1-yl]propan-2-ol; Homo sapiens [Wiener 2010a]
- 0.0003 mM for (2S)-1-[3-[3-[[2-(4-fluoropiperidin-1-yl)ethyl]sulfanyl]-4-(trifluoromethyl)phenyl]-5-(propylsulfonyl)-4,5,6,7-tetrahydro-1H-pyrazolo[4,3-c]pyridin-1-yl]-3-(piperidin-1-yl)propan-2-ol; Homo sapiens [Wiener 2010a]
- 0.0003 mM for 2-([5-[1-[2-hydroxy-3-[(3S)-3-methylmorpholin-4-yl]propyl]-5-(methylsulfonyl)-4,5,6,7-tetrahydro-1H-pyrazolo[4,3-c]pyridin-3-yl]-2-(trifluoromethyl)phenyl]sulfanyl)-1-(morpholin-4-yl)ethanone; Homo sapiens [Wiener 2010b]
- 0.00031 mM for (3-[4-chloro-3-[(4-chlorophenyl)ethynyl]phenyl]-1-[3-(morpholin-4-yl)propyl]-1,4,6,7-tetrahydro-5H-pyrazolo[4,3-c]pyridin-5-yl)(tetrahydrofuran-2-yl)methanone; Homo sapiens [Ameriks 2009a]
- 0.00031 mM for 1,4-anhydro-3,5,6-trideoxy-3-[[(2S)-2-[[(4-[[(2,4-dimethyl-1,3-thiazol-5-yl)sulfonyl]amino]phenyl)carbonyl]amino]-3-(1-methylcyclopentyl)propanoyl]amino]-L-glycero-hex-2-ulose (effect of R1 substituent on the Ii p10 cell assay at 37°C); Homo sapiens [Ayesa 2009]
- 0.00031 mM for 1-(1-[3-[5-acetyl-3-(4-chloro-3-methylphenyl)-4,5,6,7-tetrahydro-1H-pyrazolo[4,3-c]pyridin-1-yl]-2-hydroxypropyl]piperidin-4-yl)-3-ethyl-1,3-dihydro-2H-benzimidazol-2-one (IC50: 310 nM); Homo sapiens [Gustin 2005]
- 0.00031 mM for 1-[3-[3-[[2-(4-fluoropiperidin-1-yl)ethyl]sulfanyl]-4-(trifluoromethyl)phenyl]-1-[(2S)-2-hydroxy-3-(piperidin-1-yl)propyl]-1,4,6,7-tetrahydro-5H-pyrazolo[4,3-c]pyridin-5-yl]-2-(methylsulfanyl)ethanone; Homo sapiens [Wiener 2010a]
- 0.000316 mM for 1-methyl-6-[4-(piperidin-4-yloxy)-3-(trifluoromethyl)phenyl]-1H-imidazo[4,5-c]pyridine-4-carbonitrile (pH and temperature not specified in the publication); Homo sapiens [Cai 2010a]
- 0.00032 mM for 3-[4-chloro-3-[(3,4-dichlorophenyl)ethynyl]phenyl]-5-(methylsulfonyl)-1-[3-(morpholin-4-yl)propyl]-4,5,6,7-tetrahydro-1H-pyrazolo[4,3-c]pyridine; Homo sapiens [Ameriks 2009a]
- 0.00032 mM for 6-(4-chlorobenzyl)-7-(4,4-dimethylpentyl)-7H-pyrrolo[2,3-d]pyrimidine-2-carbonitrile (inhibition profiles are determined by a fluorometric assay with recombinant CAT S employing Z-Leu-Leu-Arg-7-amido-4-methylcoumarin as synthetic substrate); Homo sapiens [Irie 2008a]
- 0.000322 mM for methyl 3-(4-bromophenyl)-1-[3-[4-(3,4-dihydroquinolin-1(2H)-yl)piperidin-1-yl]-2-hydroxypropyl]-1,4,6,7-tetrahydro-5H-pyrazolo[4,3-c]pyridine-5-sulfinate; Homo sapiens [Grice 2006]
- 0.000325 mM for 1-[5-(methylsulfonyl)-3-[3-[[2-(piperidin-1-yl)ethyl]sulfanyl]-4-(trifluoromethyl)phenyl]-4,5,6,7-tetrahydro-1H-pyrazolo[4,3-c]pyridin-1-yl]-3-(morpholin-4-yl)propan-2-ol; Homo sapiens [Wiener 2010a]
- 0.00033 mM for (3-[4-chloro-3-[(4-chlorophenyl)ethynyl]phenyl]-1-[3-(morpholin-4-yl)propyl]-1,4,6,7-tetrahydro-5H-pyrazolo[4,3-c]pyridin-5-yl)(furan-2-yl)methanone; Homo sapiens [Ameriks 2009a]
- 0.000335 mM for 1-[5-(methylsulfonyl)-3-[3-[[2-(piperidin-1-yl)ethyl]sulfanyl]-4-(trifluoromethyl)phenyl]-4,5,6,7-tetrahydro-1H-pyrazolo[4,3-c]pyridin-1-yl]-3-(pyrrolidin-1-yl)propan-2-ol; Homo sapiens [Wiener 2010a]
- 0.000339 mM for 6-[4-methoxy-3-(trifluoromethyl)phenyl]-1H-imidazo[4,5-c]pyridine-4-carbonitrile (pH and temperature not specified in the publication); Homo sapiens [Cai 2010a]
- 0.00034 mM for 1-[1-(3-[3-[3-[[2-(4-hydroxypiperidin-1-yl)ethyl]sulfanyl]-4-(trifluoromethyl)phenyl]-5-(methylsulfonyl)-4,5,6,7-tetrahydro-1H-pyrazolo[4,3-c]pyridin-1-yl]propyl)piperidin-4-yl]pyrrolidin-2-one; Homo sapiens [Lee-Dutra 2010]
- 0.00035 mM for (2S)-1-[3-[3-[[2-(4-fluoropiperidin-1-yl)ethyl]sulfanyl]-4-(trifluoromethyl)phenyl]-5-(propan-2-ylsulfonyl)-4,5,6,7-tetrahydro-1H-pyrazolo[4,3-c]pyridin-1-yl]-3-(piperidin-1-yl)propan-2-ol; Homo sapiens [Wiener 2010a]
- 0.00035 mM for 1-(1-[(2R)-3-[5-acetyl-3-(4-chloro-3-methylphenyl)-4,5,6,7-tetrahydro-1H-pyrazolo[4,3-c]pyridin-1-yl]-2-hydroxypropyl]piperidin-4-yl)-6-chloro-1,3-dihydro-2H-benzimidazol-2-one (IC50: 350 nM); Homo sapiens [Gustin 2005]
- 0.00035 mM for 1-[4-[(2-chloro-5-[5-(methylsulfonyl)-1-[3-(morpholin-4-yl)propyl]-4,5,6,7-tetrahydro-1H-pyrazolo[4,3-c]pyridin-3-yl]phenyl)ethynyl]phenyl]-N-(4-methylbenzyl)methanamine; Homo sapiens [Ameriks 2009b]
- 0.00035 mM for N-[4-[(2-chloro-5-[5-(methylsulfonyl)-1-[3-(morpholin-4-yl)propyl]-4,5,6,7-tetrahydro-1H-pyrazolo[4,3-c]pyridin-3-yl]phenyl)ethynyl]benzyl]benzamide; Homo sapiens [Ameriks 2009b]
- 0.000355 mM for [3-[3-[[2-(4-fluoropiperidin-1-yl)ethyl]sulfanyl]-4-(trifluoromethyl)phenyl]-1-[(2S)-2-hydroxy-3-(piperidin-1-yl)propyl]-1,4,6,7-tetrahydro-5H-pyrazolo[4,3-c]pyridin-5-yl](thiophen-2-yl)methanone; Homo sapiens [Wiener 2010a]
- 0.00036 mM for 4-fluoro-N-[2-([5-[1-[2-hydroxy-3-[4-(2-oxopyrrolidin-1-yl)piperidin-1-yl]propyl]-5-(methylsulfonyl)-4,5,6,7-tetrahydro-1H-pyrazolo[4,3-c]pyridin-3-yl]-2-(trifluoromethyl)phenyl]sulfanyl)ethyl]benzamide; Homo sapiens [Lee-Dutra 2010]
- 0.00037 mM for N-benzyl-2-([5-[5-(methylsulfonyl)-1-[3-[4-(2-oxopyrrolidin-1-yl)piperidin-1-yl]propyl]-4,5,6,7-tetrahydro-1H-pyrazolo[4,3-c]pyridin-3-yl]-2-(trifluoromethyl)phenyl]sulfanyl)acetamide; Homo sapiens [Wiener 2010b]
- 0.00038 mM for 1-[3-[4-chloro-3-[(4-chlorophenyl)ethynyl]phenyl]-5-(methylsulfonyl)-4,5,6,7-tetrahydro-1H-pyrazolo[4,3-c]pyridin-1-yl]-3-(piperazin-1-yl)propan-2-ol; Homo sapiens [Ameriks 2009b]
- 0.00038 mM for 5-(methylsulfonyl)-3-[3-[[2-(piperidin-1-yl)ethyl]sulfanyl]-4-(trifluoromethyl)phenyl]-1-[3-(piperidin-1-yl)propyl]-4,5,6,7-tetrahydro-1H-pyrazolo[4,3-c]pyridine; Homo sapiens [Lee-Dutra 2010]
- 0.00038 mM for N-[2-([5-[1-[2-hydroxy-3-[4-(2-oxopyrrolidin-1-yl)piperidin-1-yl]propyl]-5-(methylsulfonyl)-4,5,6,7-tetrahydro-1H-pyrazolo[4,3-c]pyridin-3-yl]-2-(trifluoromethyl)phenyl]sulfanyl)ethyl]benzamide; Homo sapiens [Lee-Dutra 2010]
- 0.000385 mM for 1-[3-[3-[[2-(4-fluoropiperidin-1-yl)ethyl]sulfanyl]-4-(trifluoromethyl)phenyl]-1-[(2S)-2-hydroxy-3-(piperidin-1-yl)propyl]-1,4,6,7-tetrahydro-5H-pyrazolo[4,3-c]pyridin-5-yl]ethanone; Homo sapiens [Wiener 2010a]
- 0.000387 mM for morpholine-4-carboxylic acid [1S-(1R-cyano-3-phenylpropylcarbamoyl)-3-methylbutyl]amide (IC50: 387 nM); Homo sapiens [Ward 2002]
- 0.00039 mM for 4-hydroxy-N-[2-([5-[1-[2-hydroxy-3-[4-(2-oxopyrrolidin-1-yl)piperidin-1-yl]propyl]-5-(methylsulfonyl)-4,5,6,7-tetrahydro-1H-pyrazolo[4,3-c]pyridin-3-yl]-2-(trifluoromethyl)phenyl]sulfanyl)ethyl]benzamide; Homo sapiens [Lee-Dutra 2010]
- 0.000395 mM for (2R)-1-[3-[3-[[2-(4-fluoropiperidin-1-yl)ethyl]sulfanyl]-4-(trifluoromethyl)phenyl]-5-(methylsulfonyl)-4,5,6,7-tetrahydro-1H-pyrazolo[4,3-c]pyridin-1-yl]-3-(piperidin-1-yl)propan-2-ol; Homo sapiens [Wiener 2010a]
- 0.00041 mM for 1-[1-(3-[5-(methylsulfonyl)-3-[3-[[2-(pyrrolidin-1-yl)ethyl]sulfanyl]-4-(trifluoromethyl)phenyl]-4,5,6,7-tetrahydro-1H-pyrazolo[4,3-c]pyridin-1-yl]propyl)piperidin-4-yl]pyrrolidin-2-one; Homo sapiens [Lee-Dutra 2010]
- 0.00041 mM for 4-propyl-6-(3-propylphenyl)pyrimidine-2-carbonitrile (pH and temperature not specified in the publication); Homo sapiens [Cai 2010b]
- 0.00042 mM for 1-[5-(methylsulfonyl)-3-[3-[[2-(morpholin-4-yl)ethyl]sulfanyl]-4-(trifluoromethyl)phenyl]-4,5,6,7-tetrahydro-1H-pyrazolo[4,3-c]pyridin-1-yl]-3-(piperidin-1-yl)propan-2-ol; Homo sapiens [Wiener 2010a]
- 0.00042 mM for N-[2-([5-[1-[2-hydroxy-3-[4-(2-oxopyrrolidin-1-yl)piperidin-1-yl]propyl]-5-(methylsulfonyl)-4,5,6,7-tetrahydro-1H-pyrazolo[4,3-c]pyridin-3-yl]-2-(trifluoromethyl)phenyl]sulfanyl)ethyl]piperidine-3-carboxamide; Homo sapiens [Lee-Dutra 2010]
- 0.00042 mM for N-benzyl-1-[4-[(2-chloro-5-[5-(methylsulfonyl)-1-[3-(morpholin-4-yl)propyl]-4,5,6,7-tetrahydro-1H-pyrazolo[4,3-c]pyridin-3-yl]phenyl)ethynyl]phenyl]methanamine; Homo sapiens [Ameriks 2009b]
- 0.000426 mM for methyl (2R)-3-[(1-cyanocyclopropyl)amino]-3-oxo-2-[[(1S)-2,2,2-trifluoro-1-(4-fluorophenyl)ethyl]amino]propane-1-sulfinate; Rattus norvegicus [Gauthier 2007]
- 0.00043 mM for 4-[(2-chloro-5-[5-(methylsulfonyl)-1-[3-(morpholin-4-yl)propyl]-4,5,6,7-tetrahydro-1H-pyrazolo[4,3-c]pyridin-3-yl]phenyl)ethynyl]aniline; Homo sapiens [Ameriks 2009a]
- 0.00044 mM for 7-(2-cyclohexylethyl)-6-(naphthalen-1-ylmethyl)-7H-pyrrolo[2,3-d]pyrimidine-2-carbonitrile (inhibition profiles are determined by a fluorometric assay with recombinant CAT S employing Z-Leu-Leu-Arg-7-amido-4-methylcoumarin as synthetic substrate); Homo sapiens [Irie 2008a]
- 0.000447 mM for 4-(3-acetylphenyl)-6-propylpyrimidine-2-carbonitrile (pH and temperature not specified in the publication); Homo sapiens [Cai 2010b]
- 0.00045 mM for 6-(4-chlorobenzyl)-7-(2,2-dimethylpropyl)-7H-pyrrolo[2,3-d]pyrimidine-2-carbonitrile (inhibition profiles are determined by a fluorometric assay with recombinant CAT S employing Z-Leu-Leu-Arg-7-amido-4-methylcoumarin as synthetic substrate); Homo sapiens [Irie 2008a]
- 0.00046 mM for 1-(1-[3-[5-acetyl-3-(4-chlorophenyl)-4,5,6,7-tetrahydro-1H-pyrazolo[4,3-c]pyridin-1-yl]-2-hydroxypropyl]piperidin-4-yl)-1,3-dihydro-2H-benzimidazol-2-one (IC50: 460 nM); Homo sapiens [Gustin 2005]
- 0.00046 mM for 7-tert-butyl-6-(4-chlorobenzyl)-7H-pyrrolo[2,3-d]pyrimidine-2-carbonitrile; Homo sapiens [Wiener 2010c]
- 0.00047 mM for 1-[3-[3-[[2-(4-fluoropiperidin-1-yl)ethyl]sulfanyl]-4-(trifluoromethyl)phenyl]-1-[(2S)-2-hydroxy-3-(piperidin-1-yl)propyl]-1,4,6,7-tetrahydro-5H-pyrazolo[4,3-c]pyridin-5-yl]-2-methoxyethanone; Homo sapiens [Wiener 2010a]
- 0.00048 mM for 3-[4-chloro-3-[(4-methoxyphenyl)ethynyl]phenyl]-5-(methylsulfonyl)-1-[3-(morpholin-4-yl)propyl]-4,5,6,7-tetrahydro-1H-pyrazolo[4,3-c]pyridine; Homo sapiens [Ameriks 2009a]
- 0.00049 mM for 1-[4-[(2-chloro-5-[5-(methylsulfonyl)-1-[3-(morpholin-4-yl)propyl]-4,5,6,7-tetrahydro-1H-pyrazolo[4,3-c]pyridin-3-yl]phenyl)ethynyl]phenyl]methanamine; Homo sapiens [Ameriks 2009b]
- 0.0005 mM for 1-(1-[3-[5-acetyl-3-(4-chloro-3-methylphenyl)-4,5,6,7-tetrahydro-1H-pyrazolo[4,3-c]pyridin-1-yl]-2-hydroxypropyl]piperidin-4-yl)-3-methyl-1,3-dihydro-2H-benzimidazol-2-one (IC50: 500 nM); Homo sapiens [Gustin 2005]
- 0.00051 mM for 4-[(2-chloro-5-[5-(methylsulfonyl)-1-[3-(morpholin-4-yl)propyl]-4,5,6,7-tetrahydro-1H-pyrazolo[4,3-c]pyridin-3-yl]phenyl)ethynyl]benzoic acid; Homo sapiens [Ameriks 2009a]
- 0.00052 mM for 5-(methylsulfonyl)-3-[3-[[2-(piperidin-1-yl)ethyl]sulfanyl]-4-(trifluoromethyl)phenyl]-1-[3-(pyrrolidin-1-yl)propyl]-4,5,6,7-tetrahydro-1H-pyrazolo[4,3-c]pyridine; Homo sapiens [Lee-Dutra 2010]
- 0.00052 mM for N,N-dimethyl-2-([5-[5-(methylsulfonyl)-1-[3-[4-(2-oxopyrrolidin-1-yl)piperidin-1-yl]propyl]-4,5,6,7-tetrahydro-1H-pyrazolo[4,3-c]pyridin-3-yl]-2-(trifluoromethyl)phenyl]sulfanyl)acetamide; Homo sapiens [Wiener 2010b]
- 0.000521 mM for N-(cyanomethyl)-4-methyl-2-[2'-(1-piperazinyl)[1,1'-biphenyl]-3-yl]pentanamide (IC50: 521 nM); Homo sapiens [Robichaud 2003]
- 0.00053 mM for 4-(dimethylamino)-N-[2-([5-[1-[2-hydroxy-3-[4-(2-oxopyrrolidin-1-yl)piperidin-1-yl]propyl]-5-(methylsulfonyl)-4,5,6,7-tetrahydro-1H-pyrazolo[4,3-c]pyridin-3-yl]-2-(trifluoromethyl)phenyl]sulfanyl)ethyl]benzamide; Homo sapiens [Lee-Dutra 2010]
- 0.00055 mM for 3-[4-chloro-3-[(2-methoxyphenyl)ethynyl]phenyl]-5-(methylsulfonyl)-1-[3-(morpholin-4-yl)propyl]-4,5,6,7-tetrahydro-1H-pyrazolo[4,3-c]pyridine; Homo sapiens [Ameriks 2009a]
- 0.00056 mM for 5-(methylsulfonyl)-3-[3-[[2-(piperidin-1-yl)ethyl]sulfanyl]-4-(trifluoromethyl)phenyl]-1-[3-[4-(pyrrolidin-1-yl)piperidin-1-yl]propyl]-4,5,6,7-tetrahydro-1H-pyrazolo[4,3-c]pyridine; Homo sapiens [Lee-Dutra 2010]
- 0.000565 mM for 1-(2-[[5-[1-[2-hydroxy-3-(piperidin-1-yl)propyl]-5-(methylsulfonyl)-4,5,6,7-tetrahydro-1H-pyrazolo[4,3-c]pyridin-3-yl]-2-(trifluoromethyl)phenyl]sulfanyl]ethyl)piperidin-4-ol; Homo sapiens [Wiener 2010a]
- 0.00058 mM for N-[4-[(2-chloro-5-[5-(methylsulfonyl)-1-[3-(morpholin-4-yl)propyl]-4,5,6,7-tetrahydro-1H-pyrazolo[4,3-c]pyridin-3-yl]phenyl)ethynyl]benzyl]-2-phenylethanamine; Homo sapiens [Ameriks 2009b]
- 0.000595 mM for 1-[5-(methylsulfonyl)-3-[3-[[2-(piperidin-1-yl)ethyl]sulfanyl]-4-(trifluoromethyl)phenyl]-4,5,6,7-tetrahydro-1H-pyrazolo[4,3-c]pyridin-1-yl]-3-(propylamino)propan-2-ol; Homo sapiens [Wiener 2010a]
- 0.0006 mM for 3-[4-chloro-3-[(2-phenoxyethyl)sulfanyl]phenyl]-5-(methylsulfonyl)-1-[3-(morpholin-4-yl)propyl]-4,5,6,7-tetrahydro-1H-pyrazolo[4,3-c]pyridine; Homo sapiens [Lee-Dutra 2010]
- 0.0006 mM for N-benzyl-1-[4-[(2-chloro-5-[5-(methylsulfonyl)-1-[3-(morpholin-4-yl)propyl]-4,5,6,7-tetrahydro-1H-pyrazolo[4,3-c]pyridin-3-yl]phenyl)ethynyl]phenyl]-N-methylmethanamine; Homo sapiens [Ameriks 2009b]
- 0.000609 mM for (2R)-N-(cyanomethyl)-2-[4'-[4-(2-hydroxyethyl)-1-piperazinyl][1,1'-biphenyl]-3-yl]-4-methylpentanamide (IC50: 609 nM); Homo sapiens [Robichaud 2003]
- 0.00061 mM for 3-[4-chloro-3-(phenylethynyl)phenyl]-5-(methylsulfonyl)-1-[3-(morpholin-4-yl)propyl]-4,5,6,7-tetrahydro-1H-pyrazolo[4,3-c]pyridine; Homo sapiens [Ameriks 2009a]
- 0.000627 mM for 1-[(1S)-1-[[(1R)-2-[(1-cyanocyclopropyl)amino]-1-([[1-(4-fluorophenyl)-1-methylethoxy]sulfinyl]methyl)-2-oxoethyl]amino]-2,2,2-trifluoroethyl]-4-fluorobenzene; Homo sapiens [Gauthier 2007]
- 0.000627 mM for N-(1-cyanocyclopropyl)-3-[[2-(4-fluorophenyl)propan-2-yl]sulfonyl]-N2-[(1S)-2,2,2-trifluoro-1-(4-fluorophenyl)ethyl]-L-alaninamide; Homo sapiens [Wiener 2010c]
- 0.000652 mM for N-(cyanomethyl)-4-methyl-2-[4'-(1,2,3,6-tetrahydro-4-pyridinyl)[1,1'-biphenyl]-3-yl]pentanamide (IC50: 652 nM); Homo sapiens [Robichaud 2003]
- 0.000658 mM for (2R)-N-[(1S)-1-(cyclohexylmethyl)-2-oxo-2-[(2-[[4-(trifluoromethoxy)phenyl]amino]ethyl)amino]ethyl]tetrahydrofuran-2-carboxamide (IC50: 658 nM); Homo sapiens [Tully 2006a]
- 0.000658 mM for (2S)-N-[(1S)-1-(cyclohexylmethyl)-2-oxo-2-[(2-[[4-(trifluoromethoxy)phenyl]amino]ethyl)amino]ethyl]tetrahydrofuran-2-carboxamide; Rattus norvegicus [Tully 2006c]
- 0.000676 mM for 6-[4-phenoxy-3-(trifluoromethyl)phenyl]-1H-imidazo[4,5-c]pyridine-4-carbonitrile (pH and temperature not specified in the publication); Homo sapiens [Cai 2010a]

References:
[Robichaud 2003] Robichaud, J.; Oballa, R.; Prasit, P.; Falgueyret, J.P.; Percival, M.D.; Wesolowski, G.; Rodan, S.B.; Kimmel, D.; Johnson, C.; Bryant, C.; Venkatraman, S.; Setti, E.; Mendonca, R.; Palmer, J.T. A novel class of nonpeptidic biaryl inhibitors of human cathepsin K (2003), J. Med. Chem., 46, 3709-3727.
[Ward 2002] Ward, Y.D.; Thomson, D.S.; Frye, L.L.; Cywin, C.L.; Morwick, T.; Emmanuel, M.J.; Zindell, R.; McNeil, D.; Bekkali, Y.; Girardot, M.; Hrapchak, M.; DeTuri, M.; Crane, K.; White, D.; Pav, S.; Wang, Y.; Hao, M.H.; Grygon, C.A.; Labadia, M.E.; Freeman, D.M.; Davidson, W.; Hopkins, J.L.; Brown, M.L.; Spero, D.M.; Giradot, M. Design and synthesis of dipeptide nitriles as reversible and potent Cathepsin S inhibitors (2002), J. Med. Chem., 45, 5471-5482.
[Gustin 2005] Gustin, D.J.; Sehon, C.A.; Wei, J.; Cai, H.; Meduna, S.P.; Khatuya, H.; Sun, S.; Gu, Y.; Jiang, W.; Thurmond, R.L.; Karlsson, L.; Edwards, J.P. Discovery and SAR studies of a novel series of noncovalent cathepsin S inhibitors (2005), Bioorg. Med. Chem. Lett., 15, 1687-1691.
[Liu 2005] Liu, H.; Tully, D.C.; Epple, R.; Bursulaya, B.; Li, J.; Harris, J.L.; Williams, J.A.; Russo, R.; Tumanut, C.; Roberts, M.J.; Alper, P.B.; He, Y.; Karanewsky, D.S. Design and synthesis of arylaminoethyl amides as noncovalent inhibitors of cathepsin S. Part 1 (2005), Bioorg. Med. Chem. Lett., 15, 4979-4984.
[Tully 2006a] Tully, D.C.; Liu, H.; Alper, P.B.; Chatterjee, A.K.; Epple, R.; Roberts, M.J.; Williams, J.A.; Nguyen, K.T.; Woodmansee, D.H.; Tumanut, C.; Li, J.; Spraggon, G.; Chang, J.; Tuntland, T.; Harris, J.L.; Karanewsky, D.S. Synthesis and evaluation of arylaminoethyl amides as noncovalent inhibitors of cathepsin S. Part 3: heterocyclic P3 (2006), Bioorg. Med. Chem. Lett., 16, 1975-1980.
[Grice 2006] Grice, C.A.; Tays, K.; Khatuya, H.; Gustin, D.J.; Butler, C.R.; Wei, J.; Sehon, C.A.; Sun, S.; Gu, Y.; Jiang, W.; Thurmond, R.L.; Karlsson, L.; Edwards, J.P. The SAR of 4-substituted (6,6-bicyclic) piperidine cathepsin S inhibitors (2006), Bioorg. Med. Chem. Lett., 16, 2209-2212.
[Tully 2006c] Tully, D.C.; Liu, H.; Chatterjee, A.K.; Alper, P.B.; Epple, R.; Williams, J.A.; Roberts, M.J.; Woodmansee, D.H.; Masick, B.T.; Tumanut, C.; Li, J.; Spraggon, G.; Hornsby, M.; Chang, J.; Tuntland, T.; Hollenbeck, T.; Gordon, P.; Harris, J.L.; Karanewsky, D.S. Synthesis and SAR of arylaminoethyl amides as noncovalent inhibitors of cathepsin S: P3 cyclic ethers (2006), Bioorg. Med. Chem. Lett., 16, 5112-5117.
[Bekkali 2007] Bekkali, Y.; Thomson, D.S.; Betageri, R.; Emmanuel, M.J.; Hao, M.H.; Hickey, E.; Liu, W.; Patel, U.; Ward, Y.D.; Young, E.R.; Nelson, R.; Kukulka, A.; Brown, M.L.; Crane, K.; White, D.; Freeman, D.M.; Labadia, M.E.; Wildeson, J.; Spero, D.M. Identification of a novel class of succinyl-nitrile-based cathepsin S inhibitors (2007), Bioorg. Med. Chem. Lett., 17, 2465-2469.
[Gauthier 2007] Gauthier, J.Y.; Black, W.C.; Courchesne, I.; Cromlish, W.; Desmarais, S.; Houle, R.; Lamontagne, S.; Li, C.S.; Masse, F.; McKay, D.J.; Ouellet, M.; Robichaud, J.; Truchon, J.F.; Truong, V.L.; Wang, Q.; Percival, M.D. The identification of potent, selective, and bioavailable cathepsin S inhibitors (2007), Bioorg. Med. Chem. Lett., 17, 4929-4933.
[Irie 2008a] Irie, O.; Ehara, T.; Iwasaki, A.; Yokokawa, F.; Sakaki, J.; Hirao, H.; Kanazawa, T.; Teno, N.; Horiuchi, M.; Umemura, I.; Gunji, H.; Masuya, K.; Hitomi, Y.; Iwasaki, G.; Nonomura, K.; Tanabe, K.; Fukaya, H.; Kosaka, T.; Snell, C.R.; Hallett, A. Discovery of selective and nonpeptidic cathepsin S inhibitors (2008), Bioorg. Med. Chem. Lett., 18, 3959-3962.
[Ayesa 2009] Ayesa, S.; Lindquist, C.; Agback, T.; Benkestock, K.; Classon, B.; Henderson, I.; Hewitt, E.; Jansson, K.; Kallin, A.; Sheppard, D.; Samuelsson, B. Solid-phase parallel synthesis and SAR of 4-amidofuran-3-one inhibitors of cathepsin S: effect of sulfonamides P3 substituents on potency and selectivity (2009), Bioorg. Med. Chem., 17, 1307-1324.
[Ameriks 2009a] Ameriks, M.K.; Axe, F.U.; Bembenek, S.D.; Edwards, J.P.; Gu, Y.; Karlsson, L.; Randal, M.; Sun, S.; Thurmond, R.L.; Zhu, J. Pyrazole-based cathepsin S inhibitors with arylalkynes as P1 binding elements (2009), Bioorg. Med. Chem. Lett., 19, 6131-6134.
[Ameriks 2009b] Ameriks, M.K.; Cai, H.; Edwards, J.P.; Gebauer, D.; Gleason, E.; Gu, Y.; Karlsson, L.; Nguyen, S.; Sun, S.; Thurmond, R.L.; Zhu, J. Pyrazole-based arylalkyne cathepsin S inhibitors. Part II: optimization of cellular potency (2009), Bioorg. Med. Chem. Lett., 19, 6135-6139.
[Lee-Dutra 2010] Lee-Dutra, A.; Wiener, D.K.; Arienti, K.L.; Liu, J.; Mani, N.; Ameriks, M.K.; Axe, F.U.; Gebauer, D.; Desai, P.J.; Nguyen, S.; Randal, M.; Thurmond, R.L.; Sun, S.; Karlsson, L.; Edwards, J.P.; Jones, T.K.; Grice, C.A. Discovery and SAR of novel pyrazole-based thioethers as cathepsin S inhibitors: part 1 (2010), Bioorg. Med. Chem. Lett., 20, 2370-2374.
[Wiener 2010a] Wiener, J.J.; Wickboldt, A.T.; Wiener, D.K.; Lee-Dutra, A.; Edwards, J.P.; Karlsson, L.; Nguyen, S.; Sun, S.; Jones, T.K.; Grice, C.A. Discovery and SAR of novel pyrazole-based thioethers as cathepsin S inhibitors. Part 2: Modification of P3, P4, and P5 regions (2010), Bioorg. Med. Chem. Lett., 20, 2375-2378.
[Wiener 2010b] Wiener, D.K.; Lee-Dutra, A.; Bembenek, S.; Nguyen, S.; Thurmond, R.L.; Sun, S.; Karlsson, L.; Grice, C.A.; Jones, T.K.; Edwards, J.P. Thioether acetamides as P3 binding elements for tetrahydropyrido-pyrazole cathepsin S inhibitors (2010), Bioorg. Med. Chem. Lett., 20, 2379-2382.
[Wiener 2010c] Wiener, J.J.; Sun, S.; Thurmond, R.L. Recent advances in the design of cathepsin S inhibitors (2010), Curr. Top. Med. Chem., 10, 717-732.
[Cai 2010a] Cai, J.; Baugh, M.; Black, D.; Long, C.; Jonathan Bennett, D.; Dempster, M.; Fradera, X.; Gillespie, J.; Andrews, F.; Boucharens, S.; Bruin, J.; Cameron, K.S.; Cumming, I.; Hamilton, W.; Jones, P.S.; Kaptein, A.; Kinghorn, E.; Maidment, M.; Martin, I.; Mitchell, A.; Rankovic, Z.; Robinson, J.; Scullion, P.; Uitdehaag, J.C.; Vink, P.; Westwood, P.; van Zeeland, M.; van Berkom, L.; Bastiani, M.; Meulemans, T. 6-Phenyl-1H-imidazo[4,5-c]pyridine-4-carbonitrile as cathepsin S inhibitors (2010), Bioorg. Med. Chem. Lett., 20, 4350-4354.
[Cai 2010b] Cai, J.; Bennett, D.J.; Rankovic, Z.; Dempster, M.; Fradera, X.; Gillespie, J.; Cumming, I.; Finlay, W.; Baugh, M.; Boucharens, S.; Bruin, J.; Cameron, K.S.; Hamilton, W.; Kerr, J.; Kinghorn, E.; McGarry, G.; Robinson, J.; Scullion, P.; Uitdehaag, J.C.; van Zeeland, M.; Potin, D.; Saniere, L.; Fouquet, A.; Chevallier, F.; Deronzier, H.; Dorleans, C.; Nicolai, E. 2-Phenyl-9H-purine-6-carbonitrile derivatives as selective cathepsin S inhibitors (2010), Bioorg. Med. Chem. Lett., 20, 4447-4450.
[Cai 2010c] Cai, J.; Fradera, X.; van Zeeland, M.; Dempster, M.; Cameron, K.S.; Bennett, D.J.; Robinson, J.; Popplestone, L.; Baugh, M.; Westwood, P.; Bruin, J.; Hamilton, W.; Kinghorn, E.; Long, C.; Uitdehaag, J.C. 4-(3-Trifluoromethylphenyl)-pyrimidine-2-carbonitrile as cathepsin S inhibitors: N3, not N1 is critically important (2010), Bioorg. Med. Chem. Lett., 20, 4507-4510.
[Kim. M.; Jeon. J.; Song. J.; Suh. K.H.; Kim. Y.H.; Min. K.H.; Lee. K.O. 2013] Kim. M.; Jeon. J.; Song. J.; Suh. K.H.; Kim. Y.H.; Min. K.H.; Lee. K.O. Synthesis of proline analogues as potent and selective cathepsin S inhibitors (2013), Bioorg. Med. Chem. Lett., 23, 3140-3144.